# cephamycin C biosynthesis protein
KEGG ortholog K18062
Symbol: cmcI

## Reactions catalysed
  Cephamycin C + S-Adenosyl-L-homocysteine <=> 7a-Hydroxy-O-carbamoyl-deacetylcephalosporin C + S-Adenosyl-L-methionine (R05303)

## Pathways
  Penicillin and cephalosporin biosynthesis (map00311)
  Metabolic pathways (map01100)
  Biosynthesis of secondary metabolites (map01110)

## Modules
  Cephamycin C biosynthesis, aminoadipate + cycteine + valine => cephamycin C (M00673)

## Functional classification
  KEGG Orthology (KO) > Brite Hierarchies > Protein families: metabolism > Polyketide biosynthesis proteins
  Polyketide biosynthesis proteins > Nonribosomal peptide tailoring proteins > Others

## References
  Oster LM et al. Insights into cephamycin biosynthesis: the crystal structure of CmcI from Streptomyces clavuligerus. J Mol Biol 358:546-58 (2006) doi:10.1016/j.jmb.2006.02.004
